Cyanoamino acid metabolism /// Glycine, serine and threonine metabolism /// Methane metabolism /// One carbon pool by folate in an organism that the file does not name
Subsystem of OptFlux repository model iCM925, a genome-scale metabolic model of an organism that the file does not name. It holds 1 reaction and 1 gene.

1. GHMT2
   gly + h2o + mlthf → ser-L + thf  (cytoplasm)
   Genes: Cbei_1868